Pathway: S-adenosylmethioninamine biosynthesis
Organism: Shigella boydii serotype 4 (strain Sb227)

Class: Amine and polyamine biosynthesis

Sub-pathway: S-adenosylmethioninamine from S-adenosyl-L-methionine
Step 1 of 1: S-adenosylmethionine decarboxylase proenzyme, gene speD (SBO_0109), UniProt Q326B6, EC 4.1.1.50
  S-adenosyl-L-methionine + H(+) = S-adenosyl 3-(methylsulfanyl)propylamine + CO2 [RHEA:15981]
  Cofactors: pyruvate
  Function: Catalyzes the decarboxylation of S-adenosylmethionine to S-adenosylmethioninamine (dcAdoMet), the propylamine donor required for the synthesis of the polyamines spermine and spermidine from the diamine putrescine.
  Evidence for the pathway: by sequence model
